(2E,6E,10E)-12-hydroxy-3,7,11-trimethyldodeca-2,6,10-trien-1-yl phosphonatooxyphosphonate (cpd34241) in ModelSEED biochemistry

formula C15H25O8P2, charge -3, mass 395.305; SMILES C/C(=C\CC/C(C)=C/CC/C(C)=C/COP(=O)([O-])OP(=O)([O-])[O-])CO; InChIKey SYIRLGLBHJFFBK-RDUMTQBOSA-K

Synonyms: (2E,6E)-omega-hydroxy-farnesyl diphosphate; (2E,6E,10E)-12-hydroxy-3,7,11-trimethyldodeca-2,6,10-trien-1-yl diphosphate(3-); (2E,6E,10E)-12-hydroxyfarnesyl diphosphate(3-); 12-hydroxyfarnesyl diphosphate(3-)

MetaCyc CPD-18179; ChEBI 83958

Formed in:
- O2 + 2 H+ + Farnesyldiphosphate + 2 Reduced-ferredoxins <=> H2O + 2 Oxidized-ferredoxins + (2E,6E,10E)-12-hydroxy-3,7,11-trimethyldodeca-2,6,10-trien-1-yl phosphonatooxyphosphonate (rxn42392)
- NADPH + O2 + H+ + Farnesyldiphosphate => H2O + NADP + (2E,6E,10E)-12-hydroxy-3,7,11-trimethyldodeca-2,6,10-trien-1-yl phosphonatooxyphosphonate (rxn51836)